Reaction: NADH + H+ + 2,6-Dichloroindophenol <-> NAD+ + Reduced 2,6-dichlorophenolindophenol (SABIO-RK)

Arthrobacter nicotinovorans: nicotine blue oxidoreductase (EC 1.1.1.328), nboR (Q93NF6). Source: An NAD(P)H-nicotine blue oxidoreductase is part of the nicotine regulon and may protect Arthrobacter nicotinovorans from oxidative stress during nicotine catabolism (PMID 17293530).
  - 2,6-Dichloroindophenol + NADH + H+ => Reduced 2,6-dichlorophenolindophenol + NAD+; cofactor Riboflavin-5-phosphate; recombinant; pH 7.1; concentration(2,6-Dichloroindophenol) 5e-06 to 0.001 M, specific enz. activity 0.006141 ± 0.0001158 mol s^-1 g^-1, concentration(NADH) 0.0002 M, Vmax/Km(2,6-Dichloroindophenol) 0.947 s^-1, Km(2,6-Dichloroindophenol) 2.3e-05 ± 5.7e-07 M, concentration(unknown compound) 0.0015 mg/ml
Bacillus subtilis: Acting on other nitrogenous compounds as donors (EC 1.7), azoR2 (O32224). Source: Characterization of a NADH:dichloroindophenol oxidoreductase from Bacillus subtilis (PMID 17284825).
  - 2,6-Dichloroindophenol + NADH + H+ => NAD+ + Reduced 2,6-dichlorophenolindophenol; cofactor Riboflavin-5-phosphate; recombinant; pH 7.5, 25 °C; concentration(2,6-Dichloroindophenol) 4e-05 M, Km(NADH) 0.00019 ± 1e-05 M, concentration(NADH) 0 to 0.0002 M
Bacillus thermoglucosidasius: phenol 2-monooxygenase (EC 1.14.13.7), pheA2 (Q9LAG2). Source: Phenol hydroxylase from Bacillus thermoglucosidasius A7, a two-protein component monooxygenase with a dual role for FAD (PMID 12968028).
  - NADH + H+ + 2,6-Dichloroindophenol => NAD+ + Reduced 2,6-dichlorophenolindophenol; rate law Michaelis-Menten; recombinant; pH 7, 25 °C; Km(2,6-Dichloroindophenol) 2.2e-05 M, kcat/Km(2,6-Dichloroindophenol) 3.2e+05 M^-1 s^-1, kcat 7.1 s^-1, concentration(NADH) 0.0002 M
Homo sapiens: With NAD(+) or NADP(+) as acceptor (EC 1.1.1), AIFM1 (O95831). Source: Cowchock syndrome is associated with a mutation in apoptosis-inducing factor (PMID 23217327).
  - 2,6-Dichloroindophenol + H+ + NADH => Reduced 2,6-dichlorophenolindophenol + NAD+; cofactor FAD; pH 7.4, 25 °C; kcat 2.283 ± 0.3 s^-1, Km(NADH) 0.00074 ± 0.00012 M, kcat/Km(NADH) 3083 M^-1 s^-1, Km(2,6-Dichloroindophenol) 0.000202 ± 3.6e-05 M
  - NADH + 2,6-Dichloroindophenol + H+ => Reduced 2,6-dichlorophenolindophenol + NAD+; cofactor FAD
  - 2,6-Dichloroindophenol + NADH + H+ => NAD+ + Reduced 2,6-dichlorophenolindophenol; cofactor FAD
Homo sapiens: ribosyldihydronicotinamide dehydrogenase (quinone) (EC 1.10.5.1), NQO2 (P16083). Source: Catalytic properties of NAD(P)H:quinone oxidoreductase-2 (NQO2), a dihydronicotinamide riboside dependent oxidoreductase (PMID 9367528).
  - 2,6-Dichloroindophenol + NADH + H+ => NAD+ + Reduced 2,6-dichlorophenolindophenol; tissue liver; recombinant; pH 7.4, 25 °C; Km(NADH) 0.000252 M, concentration(2,6-Dichloroindophenol) 4e-05 M, kcat 2.6 s^-1
Homo sapiens: NAD(P)H dehydrogenase (quinone) (EC 1.6.5.2), NQO1 (P15559). Source: Catalytic properties of NAD(P)H:quinone oxidoreductase-2 (NQO2), a dihydronicotinamide riboside dependent oxidoreductase (PMID 9367528).
  - NADH + 2,6-Dichloroindophenol + H+ => Reduced 2,6-dichlorophenolindophenol + NAD+; tissue liver; recombinant; pH 7.4, 25 °C; kcat/Km(NADH) 7.333e+06 M^-1 s^-1, concentration(NADH) 0.0005 M, kcat 600 ± 83.33 s^-1, concentration(2,6-Dichloroindophenol) 4e-05 M, Km(NADH) 7e-05 ± 8e-06 M, kcat 516.7 ± 50 s^-1, Km(2,6-Dichloroindophenol) 1.8e-05 ± 1e-06 M, kcat/Km(2,6-Dichloroindophenol) 3.333e+07 M^-1 s^-1
Homo sapiens: NADH dehydrogenase (EC 1.6.99.3). Source: Purification and Properties of Human Erythrocyte Membrane NADH- Cytochrome b5 Reductase (PMID 7294831).
  - H+ + NADH + 2,6-Dichloroindophenol => Reduced 2,6-dichlorophenolindophenol + NAD+; tissue erythrocyte; pH 7.2, 25 °C; Vmax 3.207 mol s^-1 g^-1, Km(NADH) 5e-06 M, Km(2,6-Dichloroindophenol) 9.8e-05 M, concentration(2,6-Dichloroindophenol) 8.2e-05 M, concentration(NADH) 0.0001 M
Mus musculus: With NAD(+) or NADP(+) as acceptor (EC 1.1.1), Aifm1 (Q9Z0X1). Source: Redox-dependent changes in molecular properties of mitochondrial apoptosis-inducing factor (PMID 18167347).
  - NADH + 2,6-Dichloroindophenol + H+ => NAD+ + Reduced 2,6-dichlorophenolindophenol; recombinant; pH 8, 25 °C; Km(NADH) 0.002 ± 0.0002 M, kcat 0.7 ± 7.017 s^-1
  - H+ + NADH + 2,6-Dichloroindophenol => Reduced 2,6-dichlorophenolindophenol + NAD+; recombinant; pH 8, 25 °C; Km(NADH) 0.0014 ± 0.0001 M, kcat 0.8 ± 10.57 s^-1
  - H+ + NADH + 2,6-Dichloroindophenol => Reduced 2,6-dichlorophenolindophenol + NAD+; recombinant; pH 8, 25 °C; Km(NADH) 0.0017 ± 0.0001 M, kcat/Km(NADH) 316.7 M^-1 s^-1, kcat 0.5333 ± 0.05 s^-1
  - NADH + 2,6-Dichloroindophenol + H+ => NAD+ + Reduced 2,6-dichlorophenolindophenol; Km(NADH) 0.0013 ± 0.0001 M, kcat/Km(NADH) 3183 M^-1 s^-1, kcat 4.133 ± 0.3333 s^-1
Mycobacterium tuberculosis: ferredoxin---NADP+ reductase (EC 1.18.1.2), fprA (P9WIQ3). Source: Kinetic, spectroscopic and thermodynamic characterization of the Mycobacterium tuberculosis adrenodoxin reductase homologue FprA (PMID 12614197).
  - H+ + 2,6-Dichloroindophenol + NADH => Reduced 2,6-dichlorophenolindophenol + NAD+; rate law Michaelis-Menten; 30 °C; Km(2,6-Dichloroindophenol) 1.07e-05 ± 1.1e-06 M, kcat 2.5 ± 0.1 s^-1, concentration(NADH) 0.0002 M, concentration(unknown compound) 5e-08 to 1e-06 M, concentration(2,6-Dichloroindophenol) 0 to 0.0001 M, kcat/Km(2,6-Dichloroindophenol) 2.3e+05 ± 3e+04 M^-1 s^-1